MNXR138336: Long-chain acyl-CoA synthetase (18:1(11Z))

Reaction: diphosphate + AMP + (11Z)-octadecenoyl-coa = (9Z)-octadecenoate + ATP + CoA
Not balanced or not checked.
Compounds:
- diphosphate (MNXM11; chebi:33019), HO7P2, charge -3, SMILES [H]OP(=O)([O-])OP(=O)([O-])[O-]
- AMP (MNXM728294; chebi:456215), C10H12N5O7P, charge -2, SMILES NC1=NC=NC2=C1N=CN2[C@@H]1O[C@H](COP(=O)([O-])[O-])[C@@H](O)[C@H]1O
- (11Z)-octadecenoyl-coa (MNXM728523; biggM:ocdcecoa)
- (9Z)-octadecenoate (MNXM1364393; chebi:30823), C18H33O2, charge -1, SMILES CCCCCCCC/C=C\CCCCCCCC(=O)[O-]
- ATP (MNXM3; chebi:30616), C10H12N5O13P3, charge -4, SMILES NC1=NC=NC2=C1N=CN2[C@@H]1O[C@H](COP(=O)([O-])OP(=O)([O-])OP(=O)([O-])[O-])[C@@H](O)[C@H]1O
- CoA (MNXM727276; chebi:57287), C21H32N7O16P3S, charge -4, SMILES CC(C)(COP(=O)([O-])OP(=O)([O-])OC[C@H]1O[C@@H](N2C=NC3=C2N=CN=C3N)[C@H](O)[C@@H]1OP(=O)([O-])[O-])[C@@H](O)C(=O)NCCC(=O)NCCS

The same reaction in each source database:
- BiGG FACOAL18111Z (Long-chain acyl-CoA synthetase (18:1(11Z))): AMP C10H12N5O7P + Diphosphate + (11Z)-octadecenoyl-coa = ATP C10H12N5O13P3 + Coenzyme A + Octadecenoate (n-C18:1)
